Organism: Pseudomonas aeruginosa PAO1
Location: Cytoplasmic
Specific function: sequence-specific DNA binding, DNA binding

Protein: probable transcriptional regulator (PA1359)